Regulator: HTT (huntingtin)
Species: Homo sapiens
Database: CollecTRI2
Regulator class: candidate transcription cofactor
Content: signed links from curated resources and from text mining of abstracts (ExTRI2); counts in brackets are statements of an increase or a decrease

Activated targets (38):
- SLC11A2 (solute carrier family 11 member 2): ExTRI2; PMID 30399392
- BDNF (brain derived neurotrophic factor): ExTRI2 (20 up, 3 down); PMID 11697536, 11408619, 21105876, 22234237, 20507609, 16962786, 12881722, 12956709 and 18 more
- CTNNB1 (catenin beta 1): ExTRI2; PMID 25747711
- ABCG1 (ATP binding cassette subfamily G member 1): ExTRI2; PMID 25596342
- RAB8A (RAB8A, member RAS oncogene family): ExTRI2; PMID 19144827
- CTSD (cathepsin D): ExTRI2; PMID 14570716
- CREBBP (CREB binding lysine acetyltransferase): ExTRI2 (4 up, 0 down); PMID 16456924, 15994095
- LRSAM1 (leucine rich repeat and sterile alpha motif containing 1): ExTRI2; PMID 21334439
- SYVN1 (synoviolin 1): ExTRI2; PMID 17141218
- PTPA (protein phosphatase 2 phosphatase activator): ExTRI2; PMID 21562226
- ERP29 (endoplasmic reticulum protein 29): ExTRI2; PMID 21334439
- ACTB (actin beta): ExTRI2; PMID 22355657
- HSPA8 (heat shock protein family A (Hsp70) member 8): ExTRI2; PMID 31901637, 24944802
- HSPD1 (heat shock protein family D (Hsp60) member 1): ExTRI2; PMID 24027419
- HMGCR (3-hydroxy-3-methylglutaryl-CoA reductase): ExTRI2; PMID 25596342
- USP14 (ubiquitin specific peptidase 14): ExTRI2; PMID 31901637
- CNR1 (cannabinoid receptor 1): ExTRI2 (3 up, 1 down); PMID 20720046, 23167744, 23602984
- FOXP1 (forkhead box P1): ExTRI2; PMID 28550168
- SLC1A2 (solute carrier family 1 member 2): ExTRI2 (2 up, 0 down); PMID 22266730, 22905336
- F8A1 (coagulation factor VIII associated 1): ExTRI2 (2 up, 0 down); PMID 34390835
- TGFB1 (transforming growth factor beta 1): ExTRI2; PMID 20082658
- OPTN (optineurin): ExTRI2; PMID 19144827
- INS (insulin): ExTRI2 (2 up, 1 down); PMID 19602103, 19628478, 19661690
- ABCB10 (ATP binding cassette subfamily B member 10): ExTRI2 (2 up, 0 down); PMID 30802639
- ATXN3 (ataxin 3): ExTRI2; PMID 33837238
- AKT1 (AKT serine/threonine kinase 1): ExTRI2; PMID 11733534
- TNC (tenascin C): ExTRI2; PMID 11169482
- APOE (apolipoprotein E): ExTRI2; PMID 25596342
- HTRA2 (HtrA serine peptidase 2): ExTRI2 (3 up, 0 down); PMID 18662332
- PRKCD (protein kinase C delta): ExTRI2; PMID 30399392
- MTOR (mechanistic target of rapamycin kinase): ExTRI2; PMID 16973207
- CDH2 (cadherin 2): ExTRI2 (2 up, 0 down); PMID 21447599
- ABCG4 (ATP binding cassette subfamily G member 4): ExTRI2; PMID 25596342
- EIF2AK3 (eukaryotic translation initiation factor 2 alpha kinase 3): ExTRI2; PMID 24594939
- JUN (Jun proto-oncogene, AP-1 transcription factor subunit): ExTRI2 (2 up, 0 down); PMID 15312898
- RAB11A (RAB11A, member RAS oncogene family): ExTRI2 (2 up, 0 down); PMID 19752198, 23032403
- UTRN (utrophin): ExTRI2; PMID 26908605
- FIS1 (fission, mitochondrial 1): ExTRI2; PMID 26908605

Repressed targets (35):
- ITPR1 (inositol 1,4,5-trisphosphate receptor type 1): ExTRI2 (1 up, 1 down); PMID 21210219, 12873381
- DRD2 (dopamine receptor D2): ExTRI2 (0 up, 2 down); PMID 16377565, 11988536
- HDAC9 (histone deacetylase 9): ExTRI2 (1 up, 1 down); PMID 12969272
- ATF3 (activating transcription factor 3): ExTRI2; PMID 19559011
- SIRT3 (sirtuin 3): ExTRI2 (1 up, 1 down); PMID 22648412
- PDE10A (phosphodiesterase 10A): ExTRI2 (1 up, 1 down); PMID 15610167, 24353339, 26198591
- STK3 (serine/threonine kinase 3): ExTRI2; PMID 26908611
- ADORA2A (adenosine A2a receptor): ExTRI2 (4 up, 1 down); PMID 15689617, 30023989
- PPARGC1A (PPARG coactivator 1 alpha): ExTRI2; PMID 25063433
- CNTROB (centrobin, centriole duplication and spindle assembly protein): ExTRI2; PMID 19710508
- HSPA1B (heat shock protein family A (Hsp70) member 1B): ExTRI2; PMID 16006135
- PARK7 (Parkinsonism associated deglycase): ExTRI2; PMID 16472774
- CASP3 (caspase 3): ExTRI2 (0 up, 3 down); PMID 17124493, 10804212
- PRDX1 (peroxiredoxin 1): ExTRI2 (2 up, 1 down); PMID 22577145
- HSPA4 (heat shock protein family A (Hsp70) member 4): ExTRI2; PMID 17251428, 24828240
- GDF10 (growth differentiation factor 10): ExTRI2; PMID 18255062
- BCL2 (BCL2 apoptosis regulator): ExTRI2 (1 up, 2 down); PMID 21768291, 21364626
- CASP9 (caspase 9): ExTRI2; PMID 11606565
- DHCR24 (24-dehydrocholesterol reductase): ExTRI2 (1 up, 1 down); PMID 24916565
- MAPK8 (mitogen-activated protein kinase 8): ExTRI2; PMID 20644995
- MAPK1 (mitogen-activated protein kinase 1): ExTRI2; PMID 30399392
- GADD45A (growth arrest and DNA damage inducible alpha): ExTRI2; PMID 27840155
- PAK2 (p21 (RAC1) activated kinase 2): ExTRI2; PMID 19240112
- NEFL (neurofilament light chain): ExTRI2; PMID 28601473
- CASP1 (caspase 1): ExTRI2; PMID 11765125
- CASP6 (caspase 6): ExTRI2 (1 up, 3 down); PMID 24070868, 31353319
- RAC1 (Rac family small GTPase 1): ExTRI2 (1 up, 1 down); PMID 30594931, 29789657
- TP53 (tumor protein p53): ExTRI2 (1 up, 3 down); PMID 28848389, 17251428, 24070868
- ABCB1 (ATP binding cassette subfamily B member 1): ExTRI2; PMID 26661162
- SOD1 (superoxide dismutase 1): ExTRI2; PMID 16472774
- FOXO3 (forkhead box O3): ExTRI2; PMID 22179319
- GAPDH (glyceraldehyde-3-phosphate dehydrogenase): ExTRI2; PMID 9202321
- FOS (Fos proto-oncogene, AP-1 transcription factor subunit): ExTRI2; PMID 18029446
- BNIP3 (BCL2 interacting protein 3): ExTRI2 (1 up, 1 down); PMID 21364626
- SPI1 (Spi-1 proto-oncogene): ExTRI2; PMID 24584051

Targets with no sign in the literature, given a positive sign by the database's default rules (33):
- ACTN1 (actinin alpha 1): ExTRI2; PMID 30768638
- ATF7IP (activating transcription factor 7 interacting protein): ExTRI2; PMID 30452683
- CALM1 (calmodulin 1): ExTRI2; PMID 34445734
- CAST (calpastatin): ExTRI2; PMID 20232225
- CHCHD2 (coiled-coil-helix-coiled-coil-helix domain containing 2): ExTRI2; PMID 22678061
- CREB1 (cAMP responsive element binding protein 1): ExTRI2; PMID 25159076
- DNAJB1 (DnaJ heat shock protein family (Hsp40) member B1): ExTRI2; PMID 35948542
- DNAJC5 (DnaJ heat shock protein family (Hsp40) member C5): ExTRI2; PMID 14570907
- DNM1 (dynamin 1): ExTRI2; PMID 26165689
- EGFR (epidermal growth factor receptor): ExTRI2; PMID 22974559, 17151278
- HCRT (hypocretin neuropeptide precursor): ExTRI2; PMID 30019499
- HSF1 (heat shock transcription factor 1): ExTRI2; PMID 23293686
- HYPK (huntingtin interacting protein K): ExTRI2; PMID 24361604
- IGF1 (insulin like growth factor 1): ExTRI2; PMID 20097678
- IL34 (interleukin 34): ExTRI2; PMID 28973132
- MBP (myelin basic protein): ExTRI2; PMID 25596342
- MFN2 (mitofusin 2): ExTRI2; PMID 26307536
- NR1H3 (nuclear receptor subfamily 1 group H member 3): ExTRI2; PMID 19451134
- NTRK2 (neurotrophic receptor tyrosine kinase 2): ExTRI2; PMID 24795586
- NTSR1 (neurotensin receptor 1): ExTRI2; PMID 17151278
- PFN2 (profilin 2): ExTRI2; PMID 25255934
- PKIB (cAMP-dependent protein kinase inhibitor beta): ExTRI2; PMID 22678061
- PMCH (pro-melanin concentrating hormone): ExTRI2; PMID 30019499
- PPARG (peroxisome proliferator activated receptor gamma): ExTRI2; PMID 19451134
- SETDB1 (SET domain bifurcated histone lysine methyltransferase 1): ExTRI2; PMID 30452683
- SGK1 (serum/glucocorticoid regulated kinase 1): ExTRI2; PMID 14725621
- SIRT1 (sirtuin 1): ExTRI2; PMID 30019499
- SLC6A4 (solute carrier family 6 member 4): ExTRI2; PMID 9726278
- STIP1 (stress induced phosphoprotein 1): ExTRI2; PMID 24828240
- TCERG1 (transcription elongation regulator 1): ExTRI2; PMID 11172033
- TRIM4 (tripartite motif containing 4): ExTRI2; PMID 22678061
- VDAC1 (voltage dependent anion channel 1): ExTRI2; PMID 27891320
- VDR (vitamin D receptor): ExTRI2; PMID 19451134
